Reaction: NAD+ + H2O + 2,4-Dihydroxybenzaldehyde <-> NADH + H+ + 2,4-Dihydroxybenzoate (SABIO-RK)
MetaNetX Reaction: MNXR172864

Saccharomyces cerevisiae: aldehyde dehydrogenase [NAD(P)+] (EC 1.2.1.5).
  - NAD+ + H2O + 2,4-Dihydroxybenzaldehyde => H+ + 2,4-Dihydroxybenzoate + NADH; pH 8, 25 °C; Km(2,4-Dihydroxybenzaldehyde) 0.0001 M, concentration(K+) 0.2 M, concentration(NAD+) 0.001 M